Gadusol
KEGG compound C22846
Also called: (4R,5R)-3,4,5-trihydroxy-5-(hydroxymethyl)-2-methoxycyclohex-2-en-1-one

[Properties]
* Formula: C8H12O6
* Exact mass: 204.0634
* Mol weight: 204.18

[Reactions]
* S-Adenosyl-L-methionine + Demethylgadusol <=> S-Adenosyl-L-homocysteine + Gadusol (R13236, EC 2.1.1.391)

[Cross-references]
* PubChem: 497620199
